Candidate Homo sapiens genes, from OCR of the figure and alias matching: CDK2, ATF4, MTOR

Caption: Fluoxetine induced cell cycle arrest and autophagy by triggering ATF4-AKT-mTOR signaling pathway in lung cancer cells. Briefly, fluoxetine activated the ER stress related proteins and the increased ATF4 inactivated the AKT/mTOR signaling pathway, thus leading to the cell cycle arrest at G0/G1 phase and autophagy.
Paper: Antidepressants Fluoxetine Mediates Endoplasmic Reticulum Stress and Autophagy of Non–Small Cell Lung Cancer Cells Through the ATF4-AKT-mTOR Signaling Pathway. Shali Shao, et al. Front Pharmacol. 2022;13:904701. PMC9127500, F9
Pathway figure: Antidepressants Fluoxetine Mediates Endoplasmic Reticulum Stress and Autophagy of Non–Small Cell Lung Cancer Cells Through the ATF4-AKT-mTOR Signaling Pathway
